MNXR161529: Phospholipid: diacylglycerol acyltransferase (18:2(9Z,12Z)/20:5(5Z,8Z,11Z,14Z,17Z)/20:4(5Z,8Z,11Z,14Z))

Reaction: 1,2-Diacyl-sn-glycerol(18:2(9Z,12Z)/20:5(5Z,8Z,11Z,14Z,17Z)) (MNXM1091559) + Phosphatidylethanolamine(20:5(5Z,8Z,11Z,14Z,17Z)/20:4(5Z,8Z,11Z,14Z)) (MNXM1093907) = 1-20:5(5Z,8Z,11Z,14Z,17Z)-2-lysophosphatidylethanolamine (MNXM1091657) + Triacylglycerol (18:2(9Z,12Z)/20:5(5Z,8Z,11Z,14Z,17Z)/20:4(5Z,8Z,11Z,14Z)) (MNXM1094225)
Not balanced or not checked.
Compounds:
- 1,2-Diacyl-sn-glycerol(18:2(9Z,12Z)/20:5(5Z,8Z,11Z,14Z,17Z)) (MNXM1091559; biggM:12dgr182n6205n3)
- Phosphatidylethanolamine(20:5(5Z,8Z,11Z,14Z,17Z)/20:4(5Z,8Z,11Z,14Z)) (MNXM1093907; biggM:pe205n3204n6)
- 1-20:5(5Z,8Z,11Z,14Z,17Z)-2-lysophosphatidylethanolamine (MNXM1091657; biggM:1agpe205)
- Triacylglycerol (18:2(9Z,12Z)/20:5(5Z,8Z,11Z,14Z,17Z)/20:4(5Z,8Z,11Z,14Z)) (MNXM1094225; biggM:tag182n6205n3204n6)

The same reaction in each source database:
- BiGG PLDAGAT_LNA_EPA_ARA_PE_15_c (Phospholipid: diacylglycerol acyltransferase (18:2(9Z,12Z)/20:5(5Z,8Z,11Z,14Z,17Z)/20:4(5Z,8Z,11Z,14Z))): 1-20:5(5Z,8Z,11Z,14Z,17Z)-2-lysophosphatidylethanolamine + Triacylglycerol (18:2(9Z,12Z)/20:5(5Z,8Z,11Z,14Z,17Z)/20:4(5Z,8Z,11Z,14Z)) = 1,2-Diacyl-sn-glycerol(18:2(9Z,12Z)/20:5(5Z,8Z,11Z,14Z,17Z)) + Phosphatidylethanolamine(20:5(5Z,8Z,11Z,14Z,17Z)/20:4(5Z,8Z,11Z,14Z))
